E3 ubiquitin ligase: ARID1B (AT-rich interaction domain 1B)
Species: Homo sapiens
Database: UbiBrowser, known E3 ligase substrates
Description: E3 family: Other

Substrates (1):
- ARID1B (AT-rich interaction domain 1B): PMID 20086098
